# Phospholipase D LarSicTox-alphaIB2bi (Dermonecrotic toxin LarSicTox-alphaIB2bi, Q4ZFU2), Loxosceles arizonica

Lipid metabolism enzyme curated in SwissLipids (SLP:000001960). Curated reactions: 6.

1. N-hexanoyl-sphing-4-enine-1-phosphocholine => choline + N-(hexanoyl)-sphing-4-enine-1,3-cyclic phosphate (RHEA:60621)
2. 1-octanoyl-sn-glycero-3-phosphocholine => 1-octanoyl-sn-glycero-2,3-cyclic phosphate + choline (RHEA:60613)
3. 1-tetradecanoyl-sn-glycero-3-phosphocholine => 1-tetradecanoyl-sn-glycero-2,3-cyclic phosphate + choline (RHEA:60605)
4. N-(dodecanoyl)-sphing-4-enine-1-phosphocholine => choline + N-dodecanoyl-sphing-4-enine-1,3-cyclic phosphate (RHEA:60637)
5. N-dodecanoyl-heptadecasphing-4-enine-1-phosphoethanolamine => ethanolamine + N-dodecanoyl-heptadecasphing-4-enine-1,3-cyclic phosphate (RHEA:60617)
6. 1-hexadecanoyl-sn-glycero-3-phosphocholine => 1-hexadecanoyl-sn-glycero-2,3-cyclic phosphate + choline (RHEA:60657)